OptFlux repository model iFap484: genome-scale metabolic model of Faecalibacterium prausnitzii

The model has 713 reactions, 776 metabolites and 484 genes. Metabolites by compartment: cytosol 601, extraorganism 103, boundary 72.

Subsystems (reactions, genes):
- Nucleotide: 79, 54
- Fatty Acids: 64, 12
- CELL WALL: 34, 43
- Glycerophospholipid Metabolism: 34, 8
- Exchange: 26, 2
- Arginine and Proline: 21, 21
- Membrane Lipid Metabolism: 20, 3
- Maltose and Maltopentaose and Maltotetraose and Maltotriose: 20, 10
- Amino Acids Transporter: 19, 22
- Glycolysis: 19, 27
- tRNA: 19, 19
- Porphyrin and chlorophyll metabolism: 18, 19
- Valine, Leucine, and Isoleucine: 15, 10
- FILL: 14, 0
- Glycine and Serine and Threonine: 13, 12
- Transporter: 12, 5
- Cysteine and Methionine: 12, 14
- Pyruvate: 11, 13
- Tyrosine, Tryptophan, and Phenylalanine: 11, 12
- TCA cycle I (prokaryotic): 9, 8
- PPP: 9, 7
- Glucuronate: 9, 11
- Alanine and Aspartate and Glutamate: 8, 9
- Histidine: 8, 8
- Lysine: 8, 9
- COA: 8, 10
- NAD: 8, 22
- Folate: 8, 7
- Thiamine Metabolism: 8, 9
- aerobactin: 7, 9
- Butyrate: 6, 5
- Vitamine B6 Metabolism: 6, 3
- Maltose and Maltopentaose and Maltotetraose and Maltotriose/Exchange: 6, 0
- coprogen: 6, 9
- Fe(III)hydoxamate: 6, 9
- TIGRFAM: 6, 5
- Polyketide sugar unit biosynthesis: 5, 6
- Fructose and Mantose: 5, 11
- Ferrichrome: 5, 9
- ferroxamine: 5, 9
- Transport, Inner Membrane: 5, 2
- Propionate: 4, 4
- D-Galactose: 4, 7
- N-acetylmuramate: 3, 4
- Glyoxylate Metabolism: 3, 5
- Salicin: 3, 3
- Melibiose: 3, 4
- Unassigned: 3, 2
- Fe+: 3, 4
- Copper: 3, 5
- Cobalt: 3, 11
- Biotin Metabolism: 2, 2
- Biosynthesis of siderophore group nonribosomal peptides: 2, 9
- Fructose and Mantose/Exchange: 2, 0
- Galactitol: 2, 4
- Lactose: 2, 4
- nickel: 2, 13
- zinc: 2, 4
- calcium: 2, 1
- Cadmium: 2, 4
- PFAM: 2, 2
- Folate Transporter: 2, 1
- Glucose Exchange: 1, 0
- Biomass: 1, 0
- Biomass1: 1, 0
- Glucose Transporter: 1, 0
- Glcucose Transporter: 1, 3
- Riboflavin Metabolism: 1, 1
- Enterochelin: 1, 9
- Allose/Exchange: 1, 0
- Allose: 1, 1
- Dehydro-D-gluconate: 1, 1
- Dehydro-D-gluconate/Exchange: 1, 0
- Trehalose: 1, 1
- Trehalose/Exchange: 1, 0
- Sucrose: 1, 1
- Sucrose/Exchange: 1, 0
- Psicoselysine: 1, 1
- Psicoselysine/Exchange: 1, 0
- Galactitol/Exchange: 1, 0
- D-Galactose/Exchange: 1, 0
- Lactose/Exchange: 1, 0
- Salicin/Exchange: 1, 1
- Melibiose/Exchange: 1, 0
- Glycerol: 1, 2
- tungstate: 1, 3
- tungstate/Exchange: 1, 0
- Fe(III)dicitrate: 1, 9
- Fe+3/Exchange: 1, 0
- Fe+2/Exchange: 1, 0
- Mercury: 1, 2
- Mercury/Exchange: 1, 0
- manganese: 1, 2
- manganese/Exchange: 1, 0
- molybdate: 1, 3
- zinc/Exchange: 1, 0
- Reactions with no subsystem: 1, 1
- Na/Exchange: 1, 0
- Copper/Exchange: 1, 0
- Cadmium/Exchange: 1, 0
- Cobalt/Exchange: 1, 0
- Phosphonate/Exchange: 1, 0
- uracil: 1, 2
- uracil/Exchange: 1, 0
- Folate Transporter/Exchane: 1, 0
- xanthine: 1, 1
- xanthine/Exchange: 1, 0
- potassium: 1, 1
- potassium/Exchange: 1, 0

Biomass reaction Biomass: 40 ATP_C10H16N5O13P3 [cytosol] + 40 H2O_H2O [cytosol] + 0.011843 Ammonium_H3N [cytosol] + 0.1537 L-Methionine_C5H11NO2S [cytosol] + 0.4232 L-Valine_C5H11NO2 [cytosol] + 0.2905 L-Isoleucine_C6H13NO2 [cytosol] + 0.404 L-Leucine_C6H13NO2 [cytosol] + 0.2537 L-Threonine_C4H9NO3 [cytosol] + 0.2211 L-Proline_C5H9NO2 [cytosol] + 0.5137 L-Alanine_C3H7NO2 [cytosol] + 0.2158 L-Serine_C3H7NO3 [cytosol] + 0.2411 L-Asparagine_C4H8N2O3 [cytosol] + 0.09158 L-Cysteine_C3H7NO2S [cytosol] + 0.6126 Glycine_C2H5NO2 [cytosol] + 0.001831 NAD+_C21H27N7O14P2 [cytosol] + 0.000447 NADP+_C21H28N7O17P3 [cytosol] + 0.2411 L-Aspartate_C4H7NO4 [cytosol] + 0.2632 L-Glutamate_C5H9NO4 [cytosol] + 0.2632 L-Glutamine_C5H10N2O3 [cytosol] + 0.2958 L-Arginine_C6H14N4O2 [cytosol] + 0.3432 L-Lysine_C6H14N2O2 [cytosol] + 0.1759 L-Phenylalanine_C9H11NO2 [cytosol] + 0.1379 L-Tyrosine_C9H11NO3 [cytosol] + 0.000223 10-Formyltetrahydrofolate_C20H23N7O7 [cytosol] + 0.1441 UTP_C9H15N2O15P3 [cytosol] + 0.1335 CTP_C9H16N3O14P3 [cytosol] + 0.02702 dCTP_C9H16N3O13P3 [cytosol] + 0.000223 5,10-Methylenetetrahydrofolate_C20H23N7O6 [cytosol] + 0.2151 GTP_C10H16N5O14P3 [cytosol] + 0.02702 dGTP_C10H16N5O13P3 [cytosol] + 0.02617 dATP_C10H16N5O12P3 [cytosol] + 0.124 Crosslinked peptideglycan_C203H318N28O87P2 [cytosol] + 0.02617 dTTP_C10H17N2O14P3 [cytosol] + 0.09474 L-Histidine_C6H9N3O2 [cytosol] + 0.05684 L-Tryptophan_C11H12N2O2 [cytosol] + 0.1294 capsular polysaccharide linkage unit, LPL specific_C30H59O32P1 [cytosol] => Biomass [boundary] + 40 ADP_C10H15N5O10P2 [cytosol] + 40 H+ [cytosol] + 40 Phosphate_H3O4P [cytosol] + 0.7739 Diphosphate_H4O7P2 [cytosol]